4,7-phenanthroline
Rattus norvegicus, Comparative Toxicogenomics Database, MeSH C053487

Interactions in context:
- 4,7-phenanthroline inhibits the reaction [Tetrachlorodibenzodioxin binds to AHR protein] (PMID 1322109)
- 4,7-phenanthroline inhibits the reaction [Tetrachlorodibenzodioxin promotes the reaction [AHR protein binds to CYP1A1 enhancer]] (PMID 1322109)
